Ketamine
Mus musculus, Comparative Toxicogenomics Database, MeSH D007649

Ketamine results in increased expression of protein:
- Bdnf, Dlg4, Syn1 (PMID 33022268)
- Becn1, Il1b, Sqstm1 (PMID 34487425)
- Bace1 (PMID 35378374)
- Bdkrb1 (PMID 27638051)
- Gabra5 (PMID 21712993)
- Il6 (PMID 23087136)

Ketamine results in decreased expression of protein:
- Aif1, Bdnf, Cx3cr1, Dcx, Grin2b (PMID 36172893)
- Dlg4, Gria1, Gria2 (PMID 31470060)
- Slc9a6 (PMID 35378374)

Ketamine results in increased expression of mRNA:
- Atf4, Atf6, Ddit3 (PMID 35728656)
- Bdkrb1 (PMID 27638051)
- Gabra5 (PMID 21712993)
- Gad1 (PMID 23660488)
- Il6 (PMID 19091984)
- Sqstm1 (PMID 34487425)
- Tnnt1 (PMID 19162068)

Ketamine results in decreased expression of mRNA:
- Bdnf, Csf1r, Cx3cr1, Hexb (PMID 36172893)
- Erbb4, Nrg1 (PMID 20000043)
- Manf (PMID 35728656)

Ketamine affects the expression of mRNA:
- Cdnf, Hspa5 (PMID 35728656)

Ketamine results in increased expression of:
- Cyba, Cybb (PMID 18063801)

Ketamine results in decreased expression of:
- Gad1, Pvalb (PMID 18063801)

Ketamine results in increased activity of protein:
- Casp3 (PMID 17920787)

Ketamine results in increased phosphorylation of protein:
- Mapt (PMID 20093173)

Ketamine results in decreased activity of protein:
- Slc6a2 (PMID 17934728)

Interactions in context:
- ABCB1A protein affects the susceptibility to [Pentobarbital co-treated with Ketamine] (PMID 17959987)
- Ketamine inhibits the reaction [NTRK2 protein binds to AP2M1 protein] (PMID 31631060)
- Ketamine results in decreased expression of and results in increased cleavage of APP protein (PMID 35378374)
- [Ketamine results in increased cleavage of APP protein] which results in increased abundance of amyloid beta-protein (1-40) (PMID 35378374)
- [Ketamine results in increased cleavage of APP protein] which results in increased abundance of amyloid beta-protein (1-42) (PMID 35378374)
- Monensin inhibits the reaction [[Ketamine results in increased cleavage of APP protein] which results in increased abundance of amyloid beta-protein (1-40)] (PMID 35378374)
- Monensin inhibits the reaction [[Ketamine results in increased cleavage of APP protein] which results in increased abundance of amyloid beta-protein (1-42)] (PMID 35378374)
- Sirolimus inhibits the reaction [Ketamine results in increased expression of BDNF protein] (PMID 33022268)
- Ketamine inhibits the reaction [Lipopolysaccharides results in increased phosphorylation of BRAF protein] (PMID 19540866)
- [Ketamine co-treated with Atropine] inhibits the reaction [Soman results in increased expression of CCL5 mRNA] (PMID 22245128)
- [Ketamine co-treated with Atropine] inhibits the reaction [Soman results in increased expression of CCL5 protein] (PMID 22245128)
- [Ketamine co-treated with Atropine] inhibits the reaction [Soman results in increased expression of CXCL1 mRNA] (PMID 22245128)
- [Ketamine co-treated with Atropine] inhibits the reaction [Soman results in increased expression of CXCL1 protein] (PMID 22245128)
- Ketamine inhibits the reaction [Corticosterone results in decreased expression of DLG4 protein] (PMID 33872575)
- Sirolimus inhibits the reaction [Ketamine results in increased expression of DLG4 protein] (PMID 33022268)
- acetovanillone inhibits the reaction [Ketamine results in decreased expression of GAD1 protein] (PMID 18063801)
- [Guanosine co-treated with Ketamine] results in increased activity of GLUL protein (PMID 36878458)
- Ketamine inhibits the reaction [Corticosterone results in decreased expression of GRIA1 protein] (PMID 33872575)
- MAPT protein affects the reaction [Ketamine results in decreased expression of GRIA1 protein] (PMID 31470060)
- MAPT protein affects the reaction [Ketamine results in decreased expression of GRIA2 protein] (PMID 31470060)
- GRIN2A protein affects the susceptibility to Ketamine (PMID 15731593)
- [Ketamine co-treated with Xylazine] results in increased secretion of HAVCR1 protein (PMID 30538007)
- Ketamine inhibits the reaction [Lipopolysaccharides results in increased phosphorylation of and results in increased activity of HRAS protein] (PMID 19540866)
- [Ketamine co-treated with Atropine] inhibits the reaction [Soman results in increased expression of ICAM1 mRNA] (PMID 22245128)
- [Ketamine co-treated with Atropine] inhibits the reaction [Soman results in increased expression of ICAM1 protein] (PMID 22245128)
- [Ketamine co-treated with Atropine] inhibits the reaction [Soman results in increased expression of IL1B mRNA] (PMID 22245128)
- [Ketamine co-treated with Atropine] inhibits the reaction [Soman results in increased expression of IL1B protein] (PMID 22245128)
- Ketamine inhibits the reaction [Acetaminophen results in increased expression of IL1B protein] (PMID 37491939)
- Ketamine inhibits the reaction [Lipopolysaccharides results in increased expression of IL1B mRNA] (PMID 19540866)
- Ketamine inhibits the reaction [Lipopolysaccharides results in increased expression of IL1B protein] (PMID 19540866)
- TLR4 mutant form promotes the reaction [Ketamine inhibits the reaction [Lipopolysaccharides results in increased expression of IL1B mRNA]] (PMID 19540866)
- TLR4 mutant form promotes the reaction [Ketamine inhibits the reaction [Lipopolysaccharides results in increased expression of IL1B protein]] (PMID 19540866)
- [Atropine co-treated with Ketamine] inhibits the reaction [Soman results in increased expression of IL6 mRNA] (PMID 22245128)
- [Atropine co-treated with Ketamine] inhibits the reaction [Soman results in increased expression of IL6 protein] (PMID 22245128)
- IL6 affects the susceptibility to Ketamine (PMID 19091984)
- Ketamine inhibits the reaction [Acetaminophen results in increased expression of IL6 protein] (PMID 37491939)
- Ketamine inhibits the reaction [Lipopolysaccharides results in increased expression of IL6 mRNA] (PMID 19540866)
- mangiferin inhibits the reaction [Ketamine results in increased expression of IL6 protein] (PMID 23087136)
- Ketamine inhibits the reaction [KNG1 protein results in increased expression of OCLN protein] (PMID 27638051)
- [Ketamine co-treated with Xylazine] results in decreased secretion of LCN2 protein (PMID 30538007)
- Ketamine inhibits the reaction [Lipopolysaccharides results in increased phosphorylation of and results in increased activity of MAP2K1 protein] (PMID 19540866)
- Ketamine inhibits the reaction [Lipopolysaccharides results in increased phosphorylation of and results in increased activity of MAP2K2 protein] (PMID 19540866)
- Ketamine inhibits the reaction [Lipopolysaccharides results in increased phosphorylation of MAPK1 protein] (PMID 19540866)
- Ketamine inhibits the reaction [Lipopolysaccharides results in increased phosphorylation of MAPK3 protein] (PMID 19540866)
- NPY protein results in increased susceptibility to Ketamine (PMID 11454027)
- acetovanillone inhibits the reaction [Ketamine results in decreased expression of PVALB protein] (PMID 18063801)
- [Guanosine co-treated with Ketamine] results in increased expression of SLC1A2 protein (PMID 36878458)
- [Ketamine co-treated with Xylenes] results in decreased activity of SLC6A2 protein (PMID 17934728)
- [Ketamine co-treated with Atropine] inhibits the reaction [Soman results in increased expression of SOCS3 mRNA] (PMID 22245128)
- Ketamine inhibits the reaction [Corticosterone results in decreased expression of SYN1 protein] (PMID 33872575)
- Sirolimus inhibits the reaction [Ketamine results in increased expression of SYN1 protein] (PMID 33022268)
- [Ketamine co-treated with Atropine] inhibits the reaction [Soman results in increased expression of TNF mRNA] (PMID 22245128)
- [Ketamine co-treated with Atropine] inhibits the reaction [Soman results in increased expression of TNF protein] (PMID 22245128)
- Ketamine inhibits the reaction [Acetaminophen results in increased expression of TNF protein] (PMID 37491939)
- Ketamine inhibits the reaction [Lipopolysaccharides results in increased expression of TNF mRNA] (PMID 19540866)
- [Ketamine co-treated with Atropine] inhibits the reaction [Soman results in increased expression of VCAM1 mRNA] (PMID 22245128)
- Ketamine affects the expression of and affects the splicing of XBP1 mRNA (PMID 35728656)

Effects on cell and tissue processes:
- Ketamine results in increased activation of cysteine-type endopeptidase activity involved in apoptotic process, in Cerebral Cortex, Neural Stem Cells, Cells, Cultured (PMID 25841707)
- Ketamine affects adult feeding behavior (PMID 33022268)
- Sirolimus inhibits the reaction [Ketamine affects adult feeding behavior] (PMID 33022268)
- Ketamine results in increased apoptotic DNA fragmentation, in Cerebellum (PMID 16438390)
- Ketamine results in increased apoptotic DNA fragmentation, in Cerebral Cortex (PMID 16438390)
- Ketamine results in increased apoptotic process, in Cerebellum (PMID 16438390)
- Ketamine results in increased apoptotic process, in Cerebral Cortex (PMID 16438390, 19759125)
- Ketamine results in increased apoptotic process, in Hippocampus (PMID 17920787)
- Ketamine promotes the reaction [Meperidine affects behavioral response to pain], in Tail (PMID 26429929)
- Ketamine inhibits the reaction [KNG1 protein affects calcium ion import across plasma membrane], in Brain, Blood Vessels, Endothelial Cells, Cells, Cultured (PMID 27638051)
- Guanosine promotes the reaction [Ketamine inhibits the reaction [Glutamic Acid results in decreased cellular metabolic process]], in Prefrontal Cortex, Cells (PMID 36878458)
- Guanosine promotes the reaction [Ketamine inhibits the reaction [Glutamic Acid results in decreased cellular metabolic process]], in Hippocampus, Cells (PMID 36878458)
- Ketamine inhibits the reaction [Glutamic Acid results in decreased cellular metabolic process], in Hippocampus, Cells (PMID 36878458)
- Ketamine inhibits the reaction [Glutamic Acid results in decreased cellular metabolic process], in Prefrontal Cortex, Cells (PMID 36878458)
- Ketamine promotes the reaction [Guanosine inhibits the reaction [Glutamic Acid results in decreased cellular metabolic process]], in Hippocampus, Cells (PMID 36878458)
- Ketamine promotes the reaction [Guanosine inhibits the reaction [Glutamic Acid results in decreased cellular metabolic process]], in Prefrontal Cortex, Cells (PMID 36878458)
- Ketamine results in decreased cellular metabolic process, in Corpus Striatum, Neurons, Cell Line, Transformed (PMID 35728656)
- Ketamine inhibits the reaction [Corticosterone results in increased dendritic spine development], in Dentate Gyrus (PMID 33872575)
- Ketamine results in increased dendritic spine development, in Dentate Gyrus (PMID 33872575)
- Ketamine inhibits the reaction [Acetaminophen results in increased detection of oxidative stress], in Brain (PMID 37491939)
- Ketamine inhibits the reaction [[Acetaminophen results in increased detection of oxidative stress] which results in decreased abundance of Glutathione], in Brain (PMID 37491939)
- Ketamine inhibits the reaction [[Acetaminophen results in increased detection of oxidative stress] which results in increased abundance of Reactive Oxygen Species], in Brain (PMID 37491939)
- Ketamine inhibits the reaction [[Acetaminophen results in increased detection of oxidative stress] which results in increased abundance of Thiobarbituric Acid Reactive Substances], in Brain (PMID 37491939)
- Ketamine inhibits the reaction [[Acetaminophen results in increased detection of oxidative stress] which results in increased protein oxidation], in Brain (PMID 37491939)
- Ketamine affects excitatory postsynaptic potential, in Hippocampus (PMID 31470060)
- Ketamine results in decreased grooming behavior (PMID 23087136)
- mangiferin inhibits the reaction [Ketamine results in decreased grooming behavior] (PMID 23087136)
- Ketamine results in increased interleukin-6 production, in Brain (PMID 23087136)
- mangiferin inhibits the reaction [Ketamine results in increased interleukin-6 production], in Brain (PMID 23087136)
- Ketamine affects learning (PMID 36172893)
- Ketamine inhibits the reaction [Acetaminophen affects locomotion involved in locomotory behavior] (PMID 37491939)
- Ketamine results in decreased locomotory exploration behavior (PMID 23087136)
- Ketamine affects memory (PMID 36172893)
- Ketamine results in decreased microglial cell proliferation, in Dentate Gyrus, Microglia (PMID 36172893)
- [Ketamine results in decreased microglial cell proliferation] which results in decreased expression of AIF1 protein, in Dentate Gyrus, Microglia (PMID 36172893)
- [Ketamine results in decreased microglial cell proliferation] which results in decreased expression of BDNF protein, in Dentate Gyrus, Microglia (PMID 36172893)
- [Ketamine results in decreased microglial cell proliferation] which results in decreased expression of MKI67 protein, in Dentate Gyrus, Microglia (PMID 36172893)
- Ketamine results in increased negative regulation of morphogenesis of an epithelium, in Urinary Bladder, Epithelium (PMID 34487425)
- Ketamine results in decreased neurogenesis, in Dentate Gyrus (PMID 36172893)
- [Ketamine results in decreased neurogenesis] which results in decreased expression of DCX protein, in Dentate Gyrus (PMID 36172893)
- [Ketamine results in decreased neurogenesis] which results in decreased expression of MKI67 protein, in Dentate Gyrus (PMID 36172893)
- Ketamine results in increased positive regulation of mast cell chemotaxis, in Urinary Bladder (PMID 34487425)
- Ketamine results in increased protein lipidation involved in autophagosome assembly, in Urinary Bladder, Muscle, Smooth (PMID 34487425)
- [Ketamine co-treated with Xylazine] results in decreased regulation of heart rate, in Heart (PMID 12883320, 15609036)
- Ketamine affects regulation of synaptic activity, in Hippocampus (PMID 31470060)
- AM 251 inhibits the reaction [Ketamine results in decreased response to heat], in Tail (PMID 30716423)
- Ketamine results in decreased response to heat, in Tail (PMID 30716423)
- methyl arachidonylfluorophosphonate promotes the reaction [Ketamine results in decreased response to heat], in Tail (PMID 30716423)
- N-(2-methyl-3-hydroxyphenyl)-5,8,11,14-eicosatetraenamide promotes the reaction [Ketamine results in decreased response to heat], in Tail (PMID 30716423)
- Ketamine results in decreased righting reflex (PMID 29944862)
